Organism: Homo sapiens

Regulation collected from pathway and interaction resources:
1. HNF4A (Hepatocyte nuclear factor 4-alpha) acts on [this gene product] [SPIKE; PMID 11544200, 15933209, 9799805]
2. FOXA2 (Hepatocyte nuclear factor 3-beta) acts on [this gene product] [SPIKE; PMID 11544200]
3. FOXM1 (Forkhead box protein M1) acts on [this gene product] [SPIKE; PMID 15933209]
4. Signalling regulators without a cited paper, each inhibits [this gene product]: NR0B2, SMAD3, TGFB1 [Wang]
5. Signalling regulators without a cited paper, each activates [this gene product]: PPARA, RXRA, RXRB, RXRG [Wang]
6. NR0B2 (Nuclear receptor subfamily 0 group B member 2) represses transcription of [this gene product] [ExTRI, GEREDB, GOA, KEGG, NTNU.Curated, TRRUST; PMID 11030332, 11518759, 12525500, 15314177, 15358835, 15581596, 15817812, 16049268, 17145766, 17654698, 18323469, 19056864, 19085950, 19346330, 19805516, 20375098, 21566081, 21817852, 21963511, 23038264]
7. NR1H4 (Bile acid receptor) represses transcription of [this gene product] [ExTRI, GEREDB, TRRUST, DoRothEA confidence D; PMID 10334992, 10673288, 10753890, 11518759, 12062085, 14684751, 15817812, 17054913, 17135343, 17690173, 17720959, 18323469, 19056864, 19085950, 19237543, 19805516, 20338915, 20699090, 22365756, 22683342]
8. HNF4A (Hepatocyte nuclear factor 4-alpha) represses transcription of [this gene product] [DoRothEA-A, ExTRI, GEREDB, HTRI, HTRIdb, IntAct, NTNU.Curated, ORegAnno, PAZAR, TRRUST, DoRothEA confidence A; PMID 10627496, 11402042, 15322103, 15331348, 15933209, 16049268, 16323215, 16488887, 16492670, 17603092, 17636037, 17660447, 17920062, 21963511, 23038264, 23626788, 9013589, 9799805]
9. NR5A2 (Nuclear receptor subfamily 5 group A member 2) represses transcription of [this gene product] [ExTRI, GEREDB, HOCOMOCO, IntAct, JASPAR, NTNU.Curated, DoRothEA confidence C; PMID 10359768, 11030332, 11518759, 15143151, 15205472, 16049268, 17690173, 18323469, 20375098, 21963511, 23038264]
10. NR1H3 (Oxysterols receptor LXR-alpha) induces transcription of [this gene product] [ExTRI, GOA, TFactS; PMID 10403849, 11179691, 12917410, 14960721, 16260782, 17054913, 17660447, 17690173, 21963511, 9013544]
11. DBP (D site-binding protein) induces transcription of [this gene product] [ExTRI, NTNU.Curated, SIGNOR, TRRUST, DoRothEA confidence D; PMID 15066123, 17660447, 8405996, 8617210, 9398001]
12. NR2F2 (COUP transcription factor 2) induces transcription of [this gene product] [ExTRI, NTNU.Curated, TFactS; PMID 10403849, 10627496, 23458092, 9092518, 9799805]
13. PPARA (Peroxisome proliferator-activated receptor alpha) represses transcription of [this gene product] [ExTRI, KEGG, NTNU.Curated, RegNetwork, TRED, DoRothEA confidence A; PMID 10744771, 10777541, 11042130, 14960721, 17660447]
14. FOXO1 (Forkhead box protein O1) represses transcription of [this gene product] [ExTRI, GEREDB, IntAct, NTNU.Curated; PMID 16885156, 19237543, 19463968, 21817852]
15. FOXM1 (Forkhead box protein M1) induces transcription of [this gene product] [DoRothEA-A, ExTRI, HOCOMOCO, NTNU.Curated, ORegAnno, PAZAR, DoRothEA confidence A; PMID 15933209, 9013589, 9799805]
16. NR1I2 (Nuclear receptor subfamily 1 group I member 2) represses transcription of [this gene product] [ExTRI, GEREDB, HTRI, HTRIdb, NTNU.Curated, DoRothEA confidence D; PMID 15322103, 15331348, 15629111]
17. PROX1 (Prospero homeobox protein 1) represses transcription of [this gene product] [ExTRI, GEREDB, IntAct, TRRUST, DoRothEA confidence A; PMID 15205472, 16488887, 23626788]
18. RXRA (Retinoic acid receptor RXR-alpha) represses transcription of [this gene product] [DoRothEA-A, ExTRI, GEREDB, HTRI, HTRIdb, KEGG, NTNU.Curated, TRRUST, DoRothEA confidence A; PMID 16049268, 19106115, 20338915]
19. VDR (Vitamin D3 receptor) represses transcription of [this gene product] [DoRothEA-A, ExTRI, HTRI, HTRIdb, NTNU.Curated, TRRUST, DoRothEA confidence A; PMID 17054913, 19106115, 20371703]
20. BHLHE41 (Class E basic helix-loop-helix protein 41) induces transcription of [this gene product] [ExTRI, NTNU.Curated; PMID 15066123, 17660447]
21. HNF1A (Hepatocyte nuclear factor 1-alpha) induces transcription of [this gene product] [DoRothEA-A, ExTRI, HOCOMOCO, JASPAR, NTNU.Curated, ORegAnno, PAZAR, DoRothEA confidence A; PMID 10403849, 15933209]
22. KLF9 (Krueppel-like factor 9) induces transcription of [this gene product] [ExTRI, GEREDB, NTNU.Curated; PMID 10627496, 9875228]
23. NCOA1 (Nuclear receptor coactivator 1) induces transcription of [this gene product] [ExTRI, GEREDB, SIGNOR; PMID 15143151, 16891307]
24. NR1H2 (Oxysterols receptor LXR-beta) induces transcription of [this gene product] [GOA, TFactS; PMID 12917410, 9013544]
25. PPARG (Peroxisome proliferator-activated receptor gamma) induces transcription of [this gene product] [NTNU.Curated; PMID 17660447, 22593575]
26. PPARGC1A (Peroxisome proliferator-activated receptor gamma coactivator 1-alpha) induces transcription of [this gene product] [IntAct, SIGNOR, TRRUST; PMID 16488887, 16891307]
27. SREBF1 (Sterol regulatory element-binding protein 1) represses transcription of [this gene product] [ExTRI, NTNU.Curated; PMID 15123650, 16885156]
28. HDAC7 (Histone deacetylase 7) represses transcription of [this gene product] [TRRUST; PMID 17654698]
29. NFIL3 (Nuclear factor interleukin-3-regulated protein) induces transcription of [this gene product] [ExTRI, NTNU.Curated; PMID 17660447]
30. NR1D1 (Nuclear receptor subfamily 1 group D member 1) induces transcription of [this gene product] [ExTRI, NTNU.Curated; PMID 17660447]
31. NR1D2 (Nuclear receptor subfamily 1 group D member 2) represses transcription of [this gene product] [ExTRI, NTNU.Curated; PMID 17660447]
32. SIRT1 (NAD-dependent protein deacetylase sirtuin-1) represses transcription of [this gene product] [NTNU.Curated; PMID 20375098]
33. SMAD3 (SMAD family member 3) represses transcription of [this gene product] [ExTRI, NTNU.Curated, TRRUST, DoRothEA confidence D; PMID 17920062]
34. SP1 (Transcription factor Sp1) induces transcription of [this gene product] [RegNetwork, TRED, TRRUST, DoRothEA confidence A; PMID 9875228]
35. Transcription factors without a cited paper, each regulates transcription of [this gene product]: FOXA1, FOXA2 [PAZAR, TFe, DoRothEA confidence A]
36. hsa-miR-122a;hsa-miR-122 targets the mRNA of [this gene product] [miRTarBase; PMID 20351063]
37. hsa-miR-422a targets the mRNA of [this gene product] [miRTarBase; PMID 20351063]

Intercellular roles and location: intracellular, receptor, transmembrane, transmembrane predicted

Target: CYP7A1
Identifier: P22680
Protein name: Cytochrome P450 7A1